Pathway: D-alanine degradation
Organism: Yersinia pestis (strain Pestoides F)

Class: Amino-acid degradation

Sub-pathway: NH(3) and pyruvate from D-alanine
Step 1 of 1: D-amino acid dehydrogenase, gene dadA (YPDSF_0986), UniProt A4TJC4, EC 1.4.99.-
  a D-alpha-amino acid + A + H2O = a 2-oxocarboxylate + AH2 + NH4(+) [RHEA:18125]
  Cofactors: FAD
